Organism: Homo sapiens
Source: HGNC, mainclass

Members (3):
- NR4A1, NR4A2, NR4A3

Category: Nuclear receptor subfamily 4 group A